Tropane, piperidine and pyridine alkaloid biosynthesis (ec00960)

Organism: Escherichia coli K-12 MG1655
Source: ECMDB

Reactions of these enzymes among the pathway's metabolites:
1. L-Lysine => Cadaverine + Carbon dioxide (PMID 22102590); enzyme: Lysine decarboxylase, constitutive (ldcC)
2. L-Lysine => Cadaverine (PW_R002535); enzyme: Lysine decarboxylase, inducible (cadA)

Proteins:
Aromatic-amino-acid aminotransferase (tyrB, b4054, P04693); Aspartate aminotransferase (aspC, b0928, P00509); Carboxylesterase BioH (bioH, b3412, P13001); Histidinol-phosphate aminotransferase (hisC, b2021, P06986); Lysine decarboxylase, constitutive (ldcC, b0186, P52095); Lysine decarboxylase, inducible (cadA, b4131, P0A9H3); Primary amine oxidase (tynA, b1386, P46883)

Metabolites:
Aldehyde; Ammonia; Aromatic amino acid; Aromatic oxo acid; Cadaverine; Carbon dioxide; Carboxylate; Histidinol phosphate; Hydrogen peroxide; Imidazole acetol-phosphate; L-Aspartic acid; L-Glutamate; L-Lysine; Methanol; Oxalacetic acid; Oxygen; Pimeloyl-[acyl-carrier protein]; Water; alpha-Ketoglutarate